A KEGG ortholog group

Reactions catalysed
Trimethylamine + NADPH + H+ + Oxygen <=> Trimethylamine N-oxide + NADP+ + H2O (R05623)

Pathways
Methane metabolism (map00680)
Metabolic pathways (map01100)
Microbial metabolism in diverse environments (map01120)

Functional classification
Enzymes > 1. Oxidoreductases > 1.14  Acting on paired donors, with incorporation or reduction of molecular oxygen > 1.14.13  With NADH or NADPH as one donor, and incorporation of one atom of oxygen into the other donor > 1.14.13.148  this ortholog

The ortholog described above: trimethylamine monooxygenase
KEGG ortholog K18277
Symbol: tmm
EC: 1.14.13.148

Cross-references
RN: R05623

References
Chen Y et al. Bacterial flavin-containing monooxygenase is trimethylamine monooxygenase. Proc Natl Acad Sci U S A 108:17791-6 (2011) doi:10.1073/pnas.1112928108
